Reaction: all-trans pentaprenyl diphosphate:sn-glycerol-1-phosphate pentaprenyltransferase
KEGG reaction R13006

Equation
all-trans-Pentaprenyl diphosphate + sn-Glycerol 1-phosphate <=> sn-3-O-(Farnesylgeranyl)glycerol 1-phosphate + Diphosphate

Compounds
- Diphosphate (C00013, H4P2O7)
- sn-Glycerol 1-phosphate (C00623, C3H9O6P)
- all-trans-Pentaprenyl diphosphate (C04217, C25H44O7P2)
- sn-3-O-(Farnesylgeranyl)glycerol 1-phosphate (C22513)

Enzymes
- phosphoglycerol geranylfarnesyltransferase (EC 2.5.1.155)
